Cidofovir
Homo sapiens, Comparative Toxicogenomics Database, MeSH D000077404

Cidofovir results in increased expression of mRNA:
- ABCB6, ABCB9, ABHD4, AGRN, AK3, AK4, ALDH1A3, ALDOA, ANGPTL4, ASNS, ATAD2, ATF3, AURKB, AXL, BAX, BBC3, BCAT2, BMF, BTG2, CAMKK2, CCNE2, CDKN1A, CERS5, CMBL, COCH, CP, CTSC, CTTN, CYP1B1, DDB2, DGKA, DLGAP5, DNAJB9, DPM3, DPYSL3, DUSP22, DUSP5, ENO2, ENTPD7, ERO1A, MIMS1, MIMS2, FAM89A, FBXO22, FOSL1, GARS1, GBE1, GCLM, GCNT3, GDF15, GOT1, GPA33, GPAT3, GSR, H1-2, HMOX1, IARS1, INKA2, INSIG1, ISCU, KEAP1, KRT15, KRT19, LINC02875, LMCD1, LRATD2, MAPRE2, MT2A, MTFP1, NAMPT, NINJ1, NREP, NTPCR, OXSM, PDIA5, PDK4, PDLIM1, PHLDA3, PIR, PLK3, PMEPA1, PNPLA6, PPFIBP1, PPP1R15A, PRC1, PRPS1, PSAT1, PYCR1, RAB26, RAB31, RARA, RFFL, RIT1, RND1, RPS27L, RUNX1, RUNX2, SARS1, SDF2L1, SERPINB5, SERTAD1, SESN1, SFN, SIVA1, SLC1A4, SLC1A5, SLC25A20, SLC2A1, SLC3A2, SLC7A1, SLC7A5, SLCO2B1, SRXN1, TALDO1, TBXAS1, TIGAR, TIPARP, TNFSF9, TP53I3, TP53TG1, TPCN1, TRAFD1, TRIAP1, TXN, TXNRD1, UBE2G2, VEGFB, VIPR1, VTCN1, WARS1, XBP1, XPC, ZMAT3 (PMID 25596134)

Cidofovir results in decreased expression of mRNA:
- AARS1, ABCG1, ACSL1, ANKRA2, ARHGEF10, ARLN, ATOSA, ATXN1, BRD2, CARS1, CCDC90B, CCNG2, CLIP4, CTDP1, CYP1A1, DDIT3, DDX17, DHX37, EBLN2, EFNA1, EIF3C, ELK4, ENOSF1, EP400, EPRS1, FAM162A, FBXO30, FECH, FOSL2, FREM2, GABARAPL1, GCLC, GOLIM4, GPNMB, GPR87, HERC3, HSPA1B, HSPA5, IDS, KAT6B, KDM3A, LARS1, LTN1, MAN1A2, MTDH, MXI1, NARS1, NEDD9, NIN, NQO1, NR3C1, P4HA1, PANK1, PDE8A, PLEC, PODXL, POLR3F, PPAN-P2RY11, PPIG, PPP4R2, PRDM1, PRKAB2, PSPC1, RLF, RNF121, RO60, RRM2B, RSRC2, SETX, SH3TC1, SIPA1L2, SLC27A2, SLC6A9, SMAP1, SON, SORL1, SRD5A3, STRBP, SULF2, TAOK1, TARS1, TFAP2A, TINAG, TMEM45B, TMEM94, TMTC2, TSPAN12, WWC2, YTHDC2, ZNF561 (PMID 25596134)

Cidofovir affects the expression of mRNA:
- AKR1C2, ALDH18A1, ALS2CL, BEND5, COL4A1, DDIT4, FAS, FLVCR2, GADD45A, HTATIP2, IGF2R, ITFG2, ITGB1, LAMA3, MDM2, NCAPD2, NFE2L2, OSGIN1, PFKFB4, PHGDH, PIDD1, PMAIP1, RND3, RSL1D1, SHANK3, SIAH2, SIK1, SLC12A8, SLC2A11, SLC6A6, SPRY1, TIMM17B, TNFRSF10B, TOP1, TP53INP1, TPD52L1, UBE2O, UNKL, USP3, YARS1, YEATS2 (PMID 25596134)

Cidofovir affects the activity of protein:
- AHR, ATF4, HIF1A, NFE2L2, PPARG, TP53, XBP1 (PMID 25596134)

Cidofovir results in increased expression of protein:
- CDKN1A, TP53 (PMID 11697818)

Cidofovir results in increased secretion of protein:
- HAVCR1 (PMID 29738843)
- IL19 (PMID 24714768)

Cidofovir results in increased expression of:
- BAX (PMID 12700662)

Cidofovir results in decreased expression of:
- BCL2 (PMID 12700662)

Cidofovir results in decreased activity of protein:
- CASP3 (PMID 11697818)

Interactions in context:
- CMPK1 protein results in increased phosphorylation of Cidofovir (PMID 21128666)
- Probenecid inhibits the reaction [Cidofovir results in increased secretion of HAVCR1 protein] (PMID 29738843)
- Tenofovir inhibits the reaction [Cidofovir results in increased secretion of HAVCR1 protein] (PMID 29738843)
- SLC22A6 protein results in increased import of Cidofovir (PMID 29738843)
- SLC22A6 protein results in increased susceptibility to Cidofovir (PMID 23856525)
- SLC22A6 protein results in increased uptake of and results in increased susceptibility to Cidofovir (PMID 25448811)
- SLC22A8 protein results in increased susceptibility to Cidofovir (PMID 25448811)

Effects on cell and tissue processes:
- Cidofovir results in increased apoptotic DNA fragmentation, in Keratinocytes, Cell Line, Transformed (PMID 11697818)
- Cidofovir results in increased apoptotic process, in Keratinocytes, Cell Line, Transformed (PMID 11697818)
- Cidofovir results in increased apoptotic process, in Leukocytes, Cell Line, Transformed (PMID 12700662)
- Cidofovir results in increased apoptotic process (PMID 9458076)
- [Cidofovir results in increased apoptotic process] which results in increased expression of CDKN1A protein, in Keratinocytes, Cell Line, Transformed (PMID 11697818)
- [Cidofovir results in increased apoptotic process] which results in increased expression of TP53 protein, in Keratinocytes, Cell Line, Transformed (PMID 11697818)
- Cidofovir results in decreased cell cycle, in Keratinocytes, Cell Line, Transformed (PMID 11697818)
- Cidofovir results in increased cell death, in Kidney Tubules, Proximal, Cells, Cultured (PMID 29738843)
- Probenecid inhibits the reaction [Cidofovir results in increased cell death], in Kidney Tubules, Proximal, Cells, Cultured (PMID 29738843)
- Probenecid inhibits the reaction [[SLC22A6 protein results in increased import of Cidofovir] which results in increased cell death], in CHO Cells (PMID 29738843)
- [SLC22A6 protein results in increased import of Cidofovir] which results in increased cell death, in CHO Cells (PMID 29738843)
- Cidofovir results in decreased cell population proliferation, in Keratinocytes, Cell Line, Transformed (PMID 11697818)
- Cidofovir results in decreased cell population proliferation, in Leukocytes, Cell Line, Transformed (PMID 12700662)
- Cidofovir results in decreased cell population proliferation (PMID 9458076)
- Cidofovir results in increased positive regulation of cell death, in HEK293 Cells (PMID 25448811)
- SLC22A6 protein promotes the reaction [Cidofovir results in increased positive regulation of cell death], in HEK293 Cells (PMID 25448811)
- SLC22A8 protein promotes the reaction [Cidofovir results in increased positive regulation of cell death], in HEK293 Cells (PMID 25448811)
